MTARC2: pathway-derived functional interactions
Reactome functional interaction network. Organism: Homo sapiens.

MTARC2 is functionally linked, without direction, to [same complex] CYB5B, CYB5R3, MTARC1.